Nppb
Organism: Rattus norvegicus
Protein name: Natriuretic peptides B

Receptors in cell-cell communication lists:
- Npr1 (Atrial natriuretic peptide receptor 1): listed by ConnectomeDB2025; inferred from the human pair; PMID 1309330, 39261724
- Npr2 (Atrial natriuretic peptide receptor 2): listed by ConnectomeDB2025; inferred from the human pair; PMID 2570358
- Npr3 (Atrial natriuretic peptide receptor 3): listed by ConnectomeDB2025; PMID 11533490, 1309330, 7901875